Possible Homo sapiens genes, matched automatically to the figure's text: PINK1, MTOR, SMAD3, SIRT1, ATR, ATM, H2AX

Caption: Oxidative stress influences cellular aging through various mechanisms and signaling pathways, resulting in a decline in cellular function and physiological impairment. This phenomenon is primarily characterized by elevated levels of ROS and RNS, which surpass the capacity of the antioxidant defense system50. The ROS generated during oxidative stress can directly damage cellular DNA and lead to mitochondrial dysfunction, exhibiting features of mitochondrial apoptotic stress, which ultimately results in decreased cellular functionality51. Oxidative stress also activates key signaling pathways, such as p53 and ATM/ATR, promoting cell cycle arrest and apoptosis. The modulation of AMPK and mTOR signaling pathways further impacts cellular metabolism and survival. Then, oxidative stress can trigger chronic inflammation by activating inflammatory factors such as IL-1β, thereby accelerating the aging process. These signaling pathways represent critical mechanisms through which oxidative stress affects aging
Paper: Immunometabolism and oxidative stress: roles and therapeutic strategies in cancer and aging. Nan-jie Zhou, et al. NPJ Aging. 2025 Dec;11(1). PMC12217376, F2
Pathway figure: Impact of oxidative stress on senescence
